# Wine (JP18)
KEGG drug D04961
Also called: Wine (TN)

Efficacy
* Analeptic

Classification
* Therapeutic category of drugs in Japan > 3  Agents affecting metabolism > 32  Nutrients, tonics > 329  Miscellaneous > 3291  Alcoholic internal medicines
* Classification of Japanese OTC drugs > Nourishing tonics and health supplements > 47 Medicinal wine
* Risk category of Japanese OTC drugs > Third-class OTC drugs > Inorganic and organic chemicals > Wine
* Drugs listed in the Japanese Pharmacopoeia > Chemicals

Comment
* Ethanol is included from 11 to less than 14%
* Therapeutic category: 3291
* Product: D04961<JP>

Cross-references
* CAS: 91082-91-6
* PubChem: 17398235
* » Japanese version   » Back
